The expression of cell cycle regulatory genes modulated by P
Pleurotus ostreatus inhibits proliferation of human breast and colon cancer cells through p53-dependent as well as p53-independent pathway. ANDREJ JEDINAK, et al. Int J Oncol. ;33(6):1307-1313. PMC2796484, F7

Schematic representation of the expression of cell cycle regulatory genes modulated by P. ostreatus in MCF-7 and HT-29 cells.
